CTNNBL1: pathway-derived functional interactions
Reactome functional interaction network. Organism: Homo sapiens.

- CTNNBL1 acts on [catalysis, same complex, shared input] C9ORF78, CACTIN, CASC3, CWC25, CWF19L2, DDX41, DHX35, DHX38, DHX8, FAM32A, FAM50A, GCFC2, GPATCH1, LENG1, MAGOH, MAGOHB, NKAP, NSRP1, PPIG, PPIL4, PPWD1, PRKRIP1, PRPF18, RBM8A, SDE2, SLU7, STEEP1, SYF2, TFIP11, UPF3B, WDR70, YJU2.
- CTNNBL1 acts on and is acted on by [catalysis, same complex, shared input] DHX15.
- CTNNBL1 is acted on by [catalysis, same complex, shared input] ACIN1, ALYREF, BUD13, CDC40, CHERP, DDX23, DDX39B, DDX42, DDX46, DDX5, DHX9, EFTUD2, FUS, GTF2F1, GTF2F2, HNRNPA1, HNRNPA2B1, HNRNPA3, HNRNPC, HNRNPD, HNRNPF, HNRNPH1, HNRNPH2, HNRNPK, HNRNPL, HNRNPM, HNRNPR, HNRNPU, MFAP1, MTREX, NCBP1, NCBP2, PCBP1, PCBP2, PHF5A, PNN, POLR2A, POLR2B, POLR2C, POLR2D, POLR2E, POLR2F, POLR2G, POLR2H, POLR2I, POLR2J, POLR2K, POLR2L, PQBP1, PRPF6, PRPF8, PTBP1, PUF60, RBM10, RBM17, RBMX, RBMX2, RNPS1, SAP18, SF3A1, SF3A2, SF3A3, SF3B1, SF3B2, SF3B3, SF3B4, SF3B5, SF3B6, SMNDC1, SNIP1, SNRNP200, SNRNP40, SNRPA1, SNRPB, SNRPB2, SNRPD1, SNRPD2, SNRPD3, SNRPE, SNRPF, SNRPG, SNRPN, SRRM1, SRRM2, SRRT, SRSF1, SRSF10, SRSF11, SRSF12, SRSF2, SRSF3, SRSF4, SRSF5, SRSF6, SRSF7, SRSF8, SRSF9, TRA2B, TXNL4A, U2AF1, U2AF1L4, U2AF2, U2SURP, WBP11, YBX1.
- CTNNBL1 is acted on by [catalysis, shared input] IK, PRPF38A, SMU1, TCERG1, UBL5, WBP4, ZMAT2.
- CTNNBL1 is functionally linked, without direction, to [same complex, shared input] AQR, BUD31, CCDC12, CRNKL1, CWC22, CWC27, DHX16, EIF4A3, GPKOW, ISY1, PPIE, PPIL1, PPIL2, PPIL3, PRCC, RBM22, RNF113A, SNW1, XAB2, ZNF830.
- CTNNBL1 is functionally linked, without direction, to [same complex] BCAS2, CCAR1, CD2BP2, CDC5L, CLP1, CPSF1, CPSF2, CPSF3, CPSF4, CPSF6, CPSF7, CSTF1, CSTF2, CSTF2T, CSTF3, CWC15, DNAJC8, ELAVL1, ELAVL2, FIP1L1, HNRNPA0, HNRNPUL1, HSPA8, NUDT21, PABPN1, PAPOLA, PCF11, PLRG1, PRPF19, RBM5, SUGP1, SYMPK, WDR33.